MNXR154047: Oxidation of triol metabolite to 3-keto-5,6,-dihydroxy-pravastatin in hepatocytes

Reaction: 3-keto-5,6,-dihydroxy-pravastatin (MNXM1091979) + NADP(+) (MNXM5) + 2 H2O (WATER) = O2 (MNXM735438) + NADPH (MNXM738702) + Triol metabolite of pravastatin (MNXM744924)
Not balanced or not checked.

The same reaction in each source database:
- BiGG 56DHPVShc (Oxidation of triol metabolite to 3-keto-5,6,-dihydroxy-pravastatin in hepatocytes): 2 H2O H2O + Nicotinamide adenine dinucleotide phosphate + 3-keto-5,6,-dihydroxy-pravastatin = H+ + Nicotinamide adenine dinucleotide phosphate - reduced + O2 O2 + Triol metabolite of pravastatin
